1 reaction in ModelSEED biochemistry, ordered through shared intermediates.

1. RXN-9220.c (rxn25456): S-Adenosyl-L-methionine + DMKH2-6 <=> S-Adenosyl-homocysteine + H+ + Menaquinol6. EC 2.1.1.163

Name of this MetaCyc pathway: menaquinol-6 biosynthesis
Classes: Menaquinol Biosynthesis; Quinol and Quinone Biosynthesis; Cofactor, Prosthetic Group, Electron Carrier, and Vitamin Biosynthesis
Contained in: superpathway of menaquinol-6 biosynthesis I